SLC7A6 (Homo sapiens): relations recorded in Comparative Toxicogenomics Database
Pathway Commons computed the links between genes from records about chemicals. Many just mean that two genes share a chemical or a treatment in the cited papers.

SLC7A6 has its expression controlled by INS [PMID 28628672]; NFE2L2 [PMID 23023193]; NOG [PMID 27188386].
SLC7A6 is affected by 17beta-estradiol [PMID 25575267, 31614463]; 3-isobutyl-1-methyl-7H-xanthine [PMID 28628672]; 4,4'-sulfonyldiphenol [PMID 28628672]; Aflatoxin B2 alpha [PMID 30157460]; FR900359 [PMID 37730182]; Resveratrol [PMID 26667767]; aflatoxin B1 [PMID 20106945, 21641981, 22100608, 27153756]; all-trans-retinoic acid [PMID 33167477]; alpha phellandrene [PMID 25075043]; atrazine [PMID 22378314]; benzo[a]pyrene [PMID 22228805, 27901495, 32234424, 34015484]; benzo[a]pyrene diol epoxide I [PMID 19150397, 26238291]; benzo[e]pyrene [PMID 30157460]; bisphenol A [PMID 26063408, 29275510, 31601247]; butanal [PMID 26079696]; carbamazepine [PMID 25979313]; cobalt dichloride [PMID 19320972, 19376846]; copper(II) sulfate [PMID 19549813]; cyclosporin A [PMID 20106945]; cylindrospermopsin [PMID 24921660]; dexamethasone [PMID 28628672]; dorsomorphin [PMID 27188386]; doxorubicin [PMID 29803840]; ethyl methanesulfonate [PMID 23649840]; formaldehyde [PMID 23649840].
SLC7A6 is affected by fulvestrant [PMID 31601247]; indometacin [PMID 28628672]; leflunomide [PMID 28988120]; lipopolysaccharide [PMID 26667767]; methapyrilene [PMID 30157460]; methyl methanesulfonate [PMID 23649840]; phenylmercury acetate [PMID 26272509, 27188386]; rotenone [PMID 29955902]; silicon dioxide [PMID 25895662]; troglitazone [PMID 19140230]; urethane [PMID 28818685]; valproic acid [PMID 23179753, 27188386, 29154799]; vorinostat [PMID 27188386].